MNXR151827: R04048

Reaction: 2-Dehydro-D-glucose (MNXM1104378) + O2 (MNXM735438) = 2-Dehydro-D-glucono-1,5-lactone (MNXM34981) + H2O2 (MNXM732620)
Mass and charge balanced.
EC numbers: 1.1.3.-; 1.1.3.4 (glucose oxidase)

The same reaction in each source database:
- KEGG R04048: 2-Dehydro-D-glucose + Oxygen <=> 2-Dehydro-D-glucono-1,5-lactone + Hydrogen peroxide
- SABIO-RK 570: O2 + 2-Dehydro-D-glucose = H2O2 + 2-Dehydro-D-glucono-1,5-lactone
- ModelSEED rxn02841 (R04048): O2 + 2-Dehydro-D-glucose = H2O2 + 2-Dehydro-D-glucono-1,5-lactone
